Relations of Homo sapiens PEX11G in Comparative Toxicogenomics Database, through Pathway Commons
Pathway Commons computed the links between genes from records about chemicals. Many just mean that two genes share a chemical or a treatment in the cited papers.

PEX11G has its expression controlled by PPARA [PMID 19710929].
PEX11G is affected by Arsenic [PMID 32525701]; S-(1,2-dichlorovinyl)-L-cysteine [PMID 35811015]; bisphenol A [PMID 31601247]; butanal [PMID 26079696]; carbamazepine [PMID 25979313]; iron dichloride [PMID 35984750]; lipopolysaccharide [PMID 35811015]; pirinixic acid [PMID 19710929]; silicon dioxide [PMID 25895662]; sodium dodecyl sulfate [PMID 31734321]; sunitinib [PMID 31533062]; valproic acid [PMID 29154799].